Pathway figure: Proposed differential roles of FadA, FlbA, PhnA, and GBG in controlling ST production
Paper: The Phosducin-Like Protein PhnA Is Required for Gβγ-Mediated Signaling for Vegetative Growth, Developmental Control, and Toxin Biosynthesis in Aspergillus nidulans. Jeong-Ah Seo, et al. Eukaryot Cell. 2006 Feb;5(2):400-410. PMC1405901, F6

Caption: Proposed differential roles of FadA, FlbA, PhnA, and Gβγ in controlling ST production. We propose that the A. nidulans PhLP PhnA is an essential component of SfaD-GpgA-mediated signaling, which is required for normal vegetative growth, sexual fruiting body formation, ST production, and proper down-regulation of asexual development. FadA-mediated vegetative growth signaling is transduced in part by the primary PKA PkaA (). PkaB is the secondary (backup) PKA catalytic subunit, playing a role in hyphal growth and germination (). The FadA→PkaA signaling pathway is thought to be primarily responsible for the negative control of ST biosynthesis via modulating the activity of the AflR protein (). The potential inhibitory role of the FadA→PkaA pathway on the transcription of aflR is indicated by a dotted line (, ). It is proposed that the results of SfaD-GpgA signaling include transcriptional activation of aflR and subsequent ST production. A dotted arrow presents the predicted posttranscriptional/posttranslational activation of AflR by FlbA. Potential autoactivation of aflR transcription by the AflR protein (, ) is also indicated.
